NO–mediated endothelial paracrine signal
Endothelium-driven myocardial growth or nitric oxide at the crossroads. Daniela Tirziu, et al. Trends Cardiovasc Med. ;18(8):299-305. PMC2692333, F1

NO–mediated endothelial paracrine signal. NO released by the endothelium as result of eNOS activation has a vasodilatation effect on the vasculature and cadiomyocytes and dual effect on cardiomyocyte hypertrophy. Left side: NO inhibits myocyte hypertrophy via PKG-induced suppression of NFAT-transcriptional activity. PKG activation reduces Ca2+ availability and calcineurin activity by inhibiting L-type Ca2+ channels thus preventing NFAT translocation in nucleus and hypertrophic gene program induction. Right side: NO increases ubiquitin-dependent proteosomal degradation of negative regulators of G-proteins thus sustains the propagation of hypertrophic stimulation via activated Gαq. Cytoplasmic levels of RGS proteins is controlled by NO through N-end rule pathway. High NO levels favor RGSs ubiquitination and maintain Gα-subunit in active form. Gα activates PLCβ which in turn generates DAG and IP3. The released DAG activates PKC to initiate protein kinase cascade, increases Ca2+ intracellular influx and finally induces hypertrophic gene program by NFAT and MAPK pathways. Released IP3 interacts with IP3-receptors that cause a localized Ca2+response resulting in activation of IP3-R-associated CAMK. CAMK phosphorylates HDAC4/5 and facilities their nuclear exit, and disinhibits growth-related gene transcription.sGCs –soluble guanylyl cyclases; GPCR - G-protein-coupled receptor; αq, β, γ -subunits of G protein heterotrimeric complex; PKG - cGMP-dependent protein kinases; DAG - diacylglycerol; IP3 – inositol trisphosphate; PLC – phospholipase C; PKC – phosphokinase C; RGS – regulatory of G-protein signaling; NFAT – nuclear factor activated T cell; MAPK – mitogen activated protein kinases; HDAC – histone deacetylases; CAMK – calmodulin-dependent protein kinase; Ub – ubiquitin.
